BAZ1B (Homo sapiens): relations recorded in PhosphoSitePlus

BAZ1B changes the state of H2AX [PMID 19092802, 19234442, 20703100, 21983960, 23555303, 23667505 and 4 more].
BAZ1B controls phosphorylation of H2AX [PMID 19092802, 19234442, 20703100, 21983960, 26628370, 31151422 and 2 more].
BAZ1B has its phosphorylation controlled by MAPK14 [PMID 19776015, 21983960, 23312004, 23749302, 24719451, 25850435 and 4 more]; MAPK3 [PMID 19776015, 21983960, 23312004, 23749302, 24719451, 25850435 and 4 more]; MAPK9 [PMID 19776015, 21983960, 23312004, 23749302, 24719451, 25850435 and 4 more].